Organism: Homo sapiens

Regulation collected from pathway and interaction resources:
1. ATM (Serine-protein kinase ATM) inhibits [this gene product] [PhosphoSite, SIGNOR, SPIKE; PMID 32726637, 17525332]
2. BARD1+BRCA1 complex inhibits [this gene product] [SIGNOR; PMID 32726637]
3. FOXP3 (Forkhead box protein P3) regulates transcription of [this gene product] [HTRIdb; PMID 20554955]
4. 7SK acts on [this gene product] [LncRNADisease; PMID 18249148, 18281698, 18483487, 21853533, 22488152]
5. Phosphorylation at Thr440 by ATM [PhosphoSite, SIGNOR; PMID 32726637]
6. Binding partners, no direction known: CDK9 [HINT, IntAct, SPIKE; PMID 18281698, 18483487, 20562857, 26659056, 32707033, 33961781, 35271311]; DDX21 [HINT, IntAct; PMID 25470060, 33961781, 35271311]; OASL [HINT, IntAct; PMID 30833792, 33961781]

Intercellular roles and location: intracellular

Target: LARP7
Identifier: Q4G0J3
Protein name: La-related protein 7